# 7,8-Dihydroneopterin + Acceptor <=> Neopterin + Reduced acceptor
KEGG reaction R04622

## Equation
7,8-Dihydroneopterin + Acceptor <=> Neopterin + Reduced acceptor

## Compounds
Acceptor (C00028)
Reduced acceptor (C00030)
7,8-Dihydroneopterin (C04874, C9H13N5O4)
Neopterin (C05926, C9H11N5O4)

## Substrate-product pairs
7,8-Dihydroneopterin / Neopterin (RC00158)

## Pathways
Folate biosynthesis (map00790)
